MNXR183229: N-acetyl-D-glucosamine-6-sulfate 6-sulfohydrolase

Reaction: alpha-D-GlcNAc6S-(1->4)-D-GlcA + H2O = (GlcA)1(GlcNAc)1 + sulfate
Not balanced or not checked.
Compounds:
- alpha-D-GlcNAc6S-(1->4)-D-GlcA (MNXM102521; chebi:65142), C14H23NO15S, charge 0, SMILES CC(=O)N[C@H]1[C@@H](O[C@H]2[C@H](O)[C@@H](O)C(O)O[C@@H]2C(=O)O)O[C@H](COS(=O)(=O)O)[C@@H](O)[C@@H]1O
- H2O (WATER; mnx:WATER), H2O, charge 0, SMILES [H]O[H]
- (GlcA)1(GlcNAc)1 (MNXM174050; seedM:cpd21650)
- sulfate (MNXM58; chebi:16189), O4S, charge -2, SMILES O=S(=O)([O-])[O-]

The same reaction in each source database:
- ModelSEED rxn39873 (N-acetyl-D-glucosamine-6-sulfate 6-sulfohydrolase): H2O + (GlcA)1(GlcNAc)1(S)1 = Sulfate + (GlcA)1(GlcNAc)1
